MNXR157126: Exchange reaction for tacrolimus in intestinal lumen

Reaction: tacrolimus [side 1] = tacrolimus [side 2]
Mass and charge balanced. Transport between compartments.
Compounds:
- tacrolimus (MNXM737805; metacycM:CPD-10016), C44H69NO12, charge 0, SMILES C=CC[C@@H]1/C=C(\C)C[C@H](C)C[C@H](OC)[C@H]2O[C@@](O)(C(=O)C(=O)N3CCCC[C@H]3C(=O)O[C@H](/C(C)=C/C3CC[C@@H](O)[C@H](OC)C3)[C@H](C)[C@@H](O)CC1=O)[C@H](C)C[C@@H]2OC

The same reaction in each source database:
- BiGG EX_tacr_e (Exchange reaction for tacrolimus in intestinal lumen): Tacrolimus [model boundary] = Tacrolimus [extracellular]
- BiGG TACRDtsc (Uptake of tacrolimus by enterocytes): Tacrolimus [cytosol] = Tacrolimus [extracellular]
- BiGG TACRitr: Tacrolimus [endoplasmic reticulum] = Tacrolimus [cytosol]
